Glyoxylate and dicarboxylate metabolism, photorespiration in Arabidopsis thaliana
Subsystem of OptFlux repository model AraGEM, a genome-scale metabolic model of Arabidopsis thaliana. It holds 1 reaction.

- D-Glycerate_x + NAD+_x <-> Hydroxypyruvate + NADH_x + H+_x in the peroxisome. hydroxypyruvate reductase (EC 1.1.1.26, 1.1.1.81), no gene assigned.